RHEA:21852: oleate hydratase

Enzyme classification: EC 4.2.1.53, oleate hydratase
Equation: (R)-10-hydroxyoctadecanoate = (9Z)-octadecenoate + H2O
Left side:
- (R)-10-hydroxyoctadecanoate: CHEBI:15683; formula C18H35O3, charge -1; SMILES CCCCCCCC[C@@H](O)CCCCCCCCC(=O)[O-]
Right side:
- (9Z)-octadecenoate [oleate]: CHEBI:30823; formula C18H33O2, charge -1; SMILES CCCCCCCC/C=C\CCCCCCCC(=O)[O-]
- H2O [water]: CHEBI:15377; formula H2O, charge 0; SMILES O
Reaction SMILES (left to right): CCCCCCCC[C@@H](O)CCCCCCCCC(=O)[O-]>>CCCCCCCC/C=C\CCCCCCCC(=O)[O-].[H]O[H]
Status: approved, chemically balanced.
Gene Ontology function: GO:0050151 oleate hydratase activity
Cross-references: MetaCyc OLEATE-HYDRATASE-RXN; KEGG R02813
Specific form of: (9Z)-octadecenoate + H2O = 10-hydroxyoctadecanoate (RHEA:75751)

Enzymes curated in Swiss-Prot (3 proteins, 3 organisms):
- Elizabethkingia meningoseptica (Chryseobacterium meningosepticum): ohyA, Oleate hydratase (C7DLJ6; physiological direction right-to-left; experimental; PMID:19465645, PMID:26077980)
- Macrococcoides caseolyticum (strain JCSC5402) (Macrococcus caseolyticus): MCCL_0076, Oleate hydratase (B9E972; physiological direction right-to-left; curator inference; PMID:22203098)
- Streptococcus pyogenes serotype M49 (strain NZ131): sph, Oleate hydratase (B5XK69; physiological direction right-to-left; curator inference; PMID:20145247)

Literature: PMID:5492948, PMID:19465645, PMID:22203098
